yfiGHI
Bacillus subtilis 168, DBTBS 4.1

Genes
Genes Synonyms Direction Genome position Function COG ID
yfiG
+ 900080..901528 COG2814G
yfiH
+ 901555..902496 COG1082G
yfiI
+ 902506..903687 COG0673R

Operon evidence: Northern blotting
Reference: BSORF
Comments: Northern blotting results in BSORF suggest the existence of internal promoters upstream of yfiH and yfiI.

Promoters

No Data

Terminator

Terminator sequence Absolute position Position from stop codon Free energy [kcal/mol] Downstream of
ATGCGCCGCATATGACATAAAGTTCATATGCGGTTTTTATTTTCCAGA
     >>>>>>>>>>>     <<<<<<<<<<<<
903701..903728
14..41
-16.2
yfiI
